Equation: O-phospho-L-homoserine + H2O = L-threonine + phosphate
Left side:
- O-phospho-L-homoserine [O-phosphonato-L-homoserine(2−)]: CHEBI:57590; formula C4H8NO6P, charge -2; SMILES [NH3+][C@@H](CCOP(=O)([O-])[O-])C(=O)[O-]
- H2O [water]: CHEBI:15377; formula H2O, charge 0; SMILES O
Right side:
- L-threonine [L-threonine zwitterion]: CHEBI:57926; formula C4H9NO3, charge 0; SMILES C[C@@H](O)[C@H]([NH3+])C(=O)[O-]
- phosphate [hydrogenphosphate]: CHEBI:43474; formula HO4P, charge -2; SMILES O=P([O-])([O-])O
Reaction SMILES (left to right): [NH3+][C@@H](CCOP(=O)([O-])[O-])C(=O)[O-].[H]O[H]>>C[C@@H](O)[C@H]([NH3+])C(=O)[O-].O=P([O-])([O-])O
Status: approved, chemically balanced.

Enzymes curated in Swiss-Prot (29 proteins, 28 organisms):
- Arabidopsis thaliana (Mouse-ear cress): TS1 (Q9S7B5; experimental; PMID:10429206); TS2 (Q9SSP5)
- Corynebacterium glutamicum (strain ATCC 13032 / DSM 20300 / JCM 1318 / BCRC 11384 / CCUG 27702 / LMG 3730 / NBRC 12168 / NCIMB 10025 / NRRL B-2784 / 534): thrC (P23669; experimental; PMID:8074505)
- Escherichia coli (strain K12): thrC (P00934; experimental; PMID:7907888)
- Methanosarcina acetivorans (strain ATCC 35395 / DSM 2834 / JCM 12185 / C2A): thrC (Q8TQD4; experimental; PMID:19761441)
- Mycobacterium tuberculosis (strain ATCC 25618 / H37Rv): thrC (P9WG59; experimental; PMID:18621388)
- Bacillus sp. (strain ULM1): thrC (P09123)
- Bacillus subtilis (strain 168): thrC (P04990)
- Buchnera aphidicola subsp. Acyrthosiphon pisum (strain APS) (Acyrthosiphon pisum symbiotic bacterium): thrC (P57289)
- Buchnera aphidicola subsp. Baizongia pistaciae (strain Bp): thrC (Q89AR5)
- Buchnera aphidicola subsp. Schizaphis graminum (strain Sg): thrC (Q8K9V1)
- Cryptococcus neoformans (strain H99 / ATCC 208821 / CBS 10515 / FGSC 9487) (Cryptococcus neoformans var. grubii serotype A): THR4 (J9VI85; physiological direction left-to-right; by similarity)
- Eremothecium gossypii (strain ATCC 10895 / CBS 109.51 / FGSC 9923 / NRRL Y-1056) (Yeast) (Ashbya gossypii): THR4 (Q00063; physiological direction left-to-right; by similarity)
- Haemophilus influenzae (strain ATCC 51907 / DSM 11121 / KW20 / Rd): thrC (P44503)
- Halalkalibacterium halodurans (strain ATCC BAA-125 / DSM 18197 / FERM 7344 / JCM 9153 / C-125) (Bacillus halodurans): thrC (Q9K7E3)
- Helicobacter pylori (strain ATCC 700392 / 26695) (Campylobacter pylori): thrC (O24924)
- Helicobacter pylori (strain J99 / ATCC 700824) (Campylobacter pylori J99): thrC (Q9ZMX5)
- Methanocaldococcus jannaschii (strain ATCC 43067 / DSM 2661 / JAL-1 / JCM 10045 / NBRC 100440) (Methanococcus jannaschii): thrC (Q58860)
- Methylobacillus glycogenes: thrC (P37145)
- Mycobacterium bovis (strain ATCC BAA-935 / AF2122/97): thrC (P66903)
- Mycobacterium leprae (strain TN): thrC (P45837)
- Mycobacterium tuberculosis (strain CDC 1551 / Oshkosh): thrC (P9WG58)
- Mycolicibacterium smegmatis (strain ATCC 700084 / mc(2)155) (Mycobacterium smegmatis): thrC (A0R220)
- Pseudomonas aeruginosa (strain ATCC 15692 / DSM 22644 / CIP 104116 / JCM 14847 / LMG 12228 / 1C / PRS 101 / PAO1): thrC (P29363)
- Saccharomyces cerevisiae (strain ATCC 204508 / S288c) (Baker's yeast): THR4 (P16120; physiological direction left-to-right; curator inference; PMID:8082795)
- Schizosaccharomyces pombe (strain 972 / ATCC 24843) (Fission yeast): thrc (Q42598; physiological direction left-to-right; by similarity)
- Serratia marcescens: thrC (P27735)
- Solanum tuberosum (Potato): (Q9MT28)
- Synechocystis sp. (strain ATCC 27184 / PCC 6803 / Kazusa): thrC (P74193)

Literature: PMID:8074505, PMID:18621388, PMID:7907888, PMID:10429206

Enzyme classification: EC 4.2.3.1, threonine synthase
Gene Ontology function: GO:0004795 threonine synthase activity
Cross-references: EcoCyc THRESYN-RXN; MetaCyc THRESYN-RXN; KEGG R01466
Rhea entry RHEA:10840.
